mRNA changes in nucleus accumbens related to methamphetamine addiction in mice
mRNA changes in nucleus accumbens related to methamphetamine addiction in mice. Li Zhu, et al. Sci Rep. 2016;6:36993. PMC5116666, F3

Pathway analysis of DEGs that were putative target genes of differentially expressed miRNA and lncRNAs was carried out to assess their putative biological functions (). As examples, amphetamine addiction pathway composed of DEGs and their corresponding miRNAs and lncRNAs was shown. Genes with red font suggested an up-regulation while genes with blue font indicated a down-regulation in response to METH.

Possible Mus musculus genes, matched automatically to the figure's text: da, gs, Gs, ac, Jun
